The Chromatin Signaling Pathway: Diverse Mechanisms of Recruitment of Histone-Modifying Enzymes and Varied Biological Outcomes
The Chromatin Signaling Pathway: Diverse Mechanisms of Recruitment of Histone-Modifying Enzymes and Varied Biological Outcomes. Edwin Smith, et al. Mol Cell. ;40(5):689-701. PMC3037032, Figure 1

(A) The histone acetyltransferase, Gcn5, as part of the SAGA complex, is recruited to genes by a variety of transcriptional activators such as the sequence-specific binding protein Gal4. Acetylation of histone H3 through recruitment of Gcn5 by Gal4 synergizes with nucleosome remodeling activities leading to the recruitment of RNA Pol II. (B) The histone deacetylase HDAC1 can be recruited to genes as part of the SMRT/NCOR complexes by sequence-specific DNA-binding proteins such as Retinoic acid receptors (RXR/RAR). Deacetylation of histones facilitates reassembly of compact chromatin for transcriptional repression.
